Thrombin-stimulated S1P secretion in human platelets
Sphingosine-1-Phosphate and Its Receptors: A Mutual Link between Blood Coagulation and Inflammation. Shailaja Mahajan-Thakur, et al. Mediators Inflamm. 2015;2015:831059. PMC4641948, F4

Thrombin-stimulated S1P secretion in human platelets. Thrombin triggers COX-1-mediated synthesis of thromboxane A2 (TXA2) via activation of platelet PAR-1. Consecutive TX release and activation of thromboxane A2 receptor (TXR) enhances platelet degranulation and aggregation. In parallel, TXA2-TXR signaling stimulates platelet S1P secretion. This pathway involves activation protein kinase C (PKC) and appears to be mediated by an ATP-dependent transport mechanism (ABC, ATP-binding cassette transporter). In a paracrine manner, platelet-derived S1P may modulate endothelial and immune cell responses at sites of injury.
